# Threonylcarbamoyl-AMP synthase (tsaC, PA0022)

Organism: Pseudomonas aeruginosa PAO1
General function: threonylcarbamoyladenosine biosynthetic process
Specific function: Required for the formation of a threonylcarbamoyl group on adenosine at position 37 (t(6)A37) in tRNAs that read codons beginning with adenine. Catalyzes the conversion of L-threonine, bicarbonate/CO(2) and ATP to give threonylcarbamoyl-AMP (TC-AMP) as the acyladenylate intermediate, with the release of pyrophosphate. Is also able to catalyze the reverse reaction in vitro, i.e. the formation of ATP from TC-AMP and PPi. Shows higher affinity for the full-length tRNA(Thr) lacking only the t(6)A37 modification than for its fully modified counterpart. Could also be required for the maturation of 16S rRNA. Binds to double-stranded RNA but does not interact tightly with either of the ribosomal subunits, or the 70S particles.

## Metabolites
Adenosine triphosphate; Hydrogen carbonate; Hydrogen ion; L-Threonine; L-Threonylcarbamoyladenylate; Pyrophosphate; Water

## Gene Ontology
Function: ATP binding; cytoplasm; double-stranded RNA binding; nucleotidyltransferase activity; regulation of translational fidelity; rRNA processing; threonylcarbamoyladenosine biosynthetic process; tRNA binding